Decreased, ALDH1A (RALDH) enzyme activity
Key event 1880, AOP-Wiki

Level of organisation: Molecular
Cell type: eukaryotic cell
Component: process retinoic acid biosynthetic process (GO:0002138), object retinal dehydrogenase 1 (PR:000003920), action decreased
Downstream events: Decreased, all-trans retinoic acid (atRA) concentration
Taxa (evidence): human (moderate), mouse (high), rat (moderate)
Life stages: All life stages (high)
Sex: Male (high), Female (high)

Part of:
- Decreased ALDH1A (RALDH) activity leading to decreased fertility via disrupted meiotic initiation of fetal oogonia (AOP 398, as molecular initiating event)
- Inhibition of RALDH2 causes reduced all-trans retinoic acid levels, leading to transposition of the great arteries (AOP 436, as molecular initiating event)

How it works:
The oxidation of retinal to all-trans retinoic acid (atRA) is an irreversible reaction carried out by retinaldehyde dehydrogenases ALDH1A1, ALDH1A2, ALDH1A3 (RALDH1, RALDH2, RALDH3). ALDH1A2 is responsible for the second step of the metabolism of vitamin A into atRA (Chatzi et al, 2013; Shannon et al, 2017).The role of that reaction is to maintain atRA concentrations, with ALDH1A2 being most active during early development (Koppaka et al, 2012; Shannon et al, 2017). Raldh2-deficient mice exhibit severe developmental defects due to loss of atRA, but the phenotype is rescued by administration of exogenous RA (Niederreither et al, 1999). Thus, ALDH1A2 activity is essential for atRA-dependent developmental processes.

How it is measured or detected:
There are no OECD validated assays for measuring ALDH1A2 inhibition.
ALDH1A2 mRNA and protein levels can be measured using various probes, antibodies as well as ELISA kits that are commercially available.
Enzyme activity can be assessed in assays including measurement of atRA formation (Arnold et al, 2015) or NADH formation (Harper et al, 2018; Schindler et al, 1998) and several ALDH activity assay kits using different approaches are commercially available; e.g. AldeflourTM kit (Flahaut et al, 2016).

Taxonomic applicability:
The retinoid signaling system is highly conserved across distant animal species (Bushue & Wan, 2010; Rhinn & Dollé, 2012).

References:
Allen EMG, Anderson DGR, Florang VR, Khanna M, Hurley TD, Doorn JA (2010) Relative inhibitory potency of molinate and metabolites with aldehyde dehydrogenase 2: implications for the mechanism of enzyme inhibition. Chem Res Toxicol 23: 1843-1850
Arnold SL, Kent T, Hogarth CA, Schlatt S, Prasad B, Haenisch M, T. W, Muller CH, Griswold MD, Amory JK, Isoherranen N (2015) Importance of ALDH1A enzymes in determining human testicular retinoic acid concentrations. J Lipid Res 56: 342-357
Bushue N, Wan YJY (2010) Retinoid pathway and cancer therapeutics. Adv Drug Deliv Rev 62: 1285-1298
Chatzi C, Cunningham TJ, Duester G (2013) Investigation of retinoic acid function during embryonic brain development using retinaldehyde-rescued Rdh10 knockout mice. Dev Dyn 242: 1056-1065
Chen Y, Zhu JY, Hong KH, Mikles DC, Georg GI, Goldstein AS, Amory JK, Schönbrunn E (2018) Structural Basis of ALDH1A2 Inhibition by Irreversible and Reversible Small Molecule Inhibitors. ACS Chem Biol 13: 582-590
Flahaut M, Jauquier N, Nardou K, Bourloud KB, Joseph JM, Barras D, Widmann C, Gross N, Renella R, Mühlethaler-Mottet A (2016) Aldehyde dehydrogenase activity plays a Key role in the aggressive phenotype of neuroblastoma. BMC Cancer 16: 781
Harper AR, Le AT, Mather T, Burgett A, Berry W, Summers JA (2018) Design, synthesis, and ex vivo evaluation of a selective inhibitor for retinaldehyde dehydrogenase enzymes. Bioorg Med Chem 26: 5766-5779
Koppaka V, Thompson DC, Chen Y, Ellermann M, Nicolaou KC, Juvonen RO, Petersen D, Deitrich RA, Hurley TD, Vasilio V (2012) Aldehyde dehydrogenase inhibitors: a comprehensive review of the pharmacology, mechanism of action, substrate specificity, and clinical application. Pharmacol Rev 64: 520-539
Lowe ED, Gao GY, Johnson LN, Keung WM (2008) Structure of daidzin, a naturally occurring anti-alcohol-addiction agent, in complex with human mitochondrial aldehyde dehydrogenase. J Med Chem 51: 4482-4487
Nagasawa HT, DeMaster EG, Redfern B, Shirota FN, Goon DJ (1990) Evidence for nitroxyl in the catalase-mediated bioactivation of the alcohol deterrent agent cyanamide. J Med Chem 33: 3120-3122
Niederreither K, Subbarayan V, Dollé P, Chambon P (1999) Embryonic retinoic acid synthesis is essential for early mouse post-implantation development. Nat Genet 21: 444-448
Paik J, Haenisch M, Muller CH, Goldstein AS, Arnold S, Isoherranen N, Brabb T, Treuting PM, Amory JK (2014) Inhibition of retinoic acid biosynthesis by the bisdichloroacetyldiamine WIN 18,446 markedly suppresses spermatogenesis and alters retinoid metabolism in mice. J Biol Chem 289: 15104-15117
Quistad GB, Sparks SE, Casida JE (1994) Aldehyde dehydrogenase of mice inhibited by thiocarbamate herbicides. Life Sci 55: 1537-1544
Rhinn M, Dollé P (2012) Retinoic acid signalling during development. Development 139: 843-858
Schindler JF, Berst KB, Plapp BV (1998) Inhibition of human alcohol dehydrogenases by formamides. J Med Chem 41: 1696-1701
Shannon SR, Moise AR, Trainor PA (2017) New insights and changing paradigms in the regulation of vitamin A metabolism in development. Wiley Interdiscip Rev Dev Biol 6: 10.1002/wdev.1264
Shirota FN, DeMaster EG, Nagasawa HT (1987) Cyanide is a product of the catalase-mediated oxidation of the alcohol deterrent agent, cyanamide. Toxicol Lett 37: 7-12
Staub RE, Quistad GB, Casida JE (1998) Mechanism for benomyl action as a mitochondrial aldehyde dehydrogenase inhibitor in mice. Chem Res Toxicol 11: 535-543